Text mining of the figure suggests these Homo sapiens genes: CDH1, LRP6, LRP5, CTNNB1, APC, CSNK1A1, GSK3B, BTRC, TLE1

Caption: Canonical wingless/int-1signaling pathway. Three complexes are involved in the dynamic activating event: (1) the cell-surface receptor complex; (2) the destruction complex in the cytoplasm; and (3) the CTNNB1/TCF/LEF transcriptional complex in the nucleus. In a normal steady state, there are two pools for CTNNB1 in cells. One is known to interact with CDH1 at the cell-cell junction. The second is present in the destruction complex in cytoplasm, which is assembled by the scaffold proteins AXIN, APC, GSK3β, and CSNK1A1. CSNK1A1 and GSK3β phosphorylate CTNNB1 in the AXIN complex. Phosphorylated CTNNB1 is subsequently recognized and ubiquitinated by BTRC. In the absence of nuclear CTNNB1 translocated from the cytoplasm, TCF/LEF proteins bind to DNA and act as transcriptional repressors by binding to TLE1 proteins. These in turn interact with histone deacetylases whose activities lead to the transcriptional silence of chromatin. The binding of Wnts to FZDs, which form the cell-surface receptor complex, promotes the binding of scaffold proteins such as DVL to the FZD intracellular domains. This subsequently induces the aggregation and phosphorylation of LRP6 and the translocation of AXIN. Phosphorylated LRP6 also recruits AXIN to LRP6 on the plasma membrane. This allows AXIN to be inactivated, which then inhibits CTNNB1 phosphorylation. This in turn allows CTNNB1 to escape degradation, accumulate in the cytoplasm, and translocate to the nucleus. In the nucleus, CTNNB1 interacts primarily with members of the TCF/LEF family of transcription factors and triggers the activation of multiple intracellular signaling cascades. This results in the regulation of various cellular functions. CTNNB1: Catenin beta 1; TCF/LEF: T-cell-specific transcription factor/lymphoid enhancer binding factor; CDH1: Cell adhesion molecule cadherin 1; APC: Adenomatous polyposis coli; GSK3β: GSK3B, glycogen synthase kinase 3 beta; CSNK1A1: Casein kinase 1 alpha 1; FZD: Frizzled class receptor; BTRC: Beta-transducin repeat containing E3 ubiquitin protein ligase.
Paper: Aberrant regulation of Wnt signaling in hepatocellular carcinoma. Li-Juan Liu, et al. World J Gastroenterol. 2016 Sep 7;22(33):7486-7499. PMC5011664, Figure 1
Pathway figure: Canonical wingless/int-1signaling pathway
